EC 7.2.2.18: ABC-type ferric citrate transporter

Other names: ferric citrate ABC transporter; ferric citrate transporting ATPase
Class: Translocases (EC 7.-.-.-) > Catalysing the translocation of inorganic cations (EC 7.2.-.-) > Linked to the hydrolysis of a nucleoside triphosphate (EC 7.2.2.-)
Reaction catalysed:
- iron(III) dicitrate(out) + ATP + H2O = iron(III) dicitrate(in) + ADP + phosphate + H(+)
Rhea reactions: iron(III) dicitrate(out) + ATP + H2O = iron(III) dicitrate(in) + ADP + phosphate + H(+) (RHEA:58912)
Comments:
- An ATP-binding cassette (ABC) type transporter, characterized by the presence of two similar ATP-binding domains/proteins and two integral membrane domains/proteins.
- The enzyme from Escherichia coli interacts with a periplasmic substrate binding protein and mediates the high affinity uptake of Fe(3+)-citrate in the form of a mononuclear (containing one iron(III) ion and two citrate molecules) or dinuclear (containing 2 iron(III) ions) complexes.

Swiss-Prot proteins (1 in 1 organisms):
- Escherichia coli (strain K12): fecE (P15031)
